MNXR189068: EC:2.3.1.26

Reaction: (9Z)-octadecenoyl-CoA + cholesterol = CoA + cholesteryl (9Z-octadecenoate)
Mass and charge balanced.
Compounds:
- (9Z)-octadecenoyl-CoA (MNXM1364155; chebi:57387), C39H64N7O17P3S, charge -4, SMILES CCCCCCCC/C=C\CCCCCCCC(=O)SCCNC(=O)CCNC(=O)[C@H](O)C(C)(C)COP(=O)([O-])OP(=O)([O-])OC[C@H]1O[C@@H](N2C=NC3=C2N=CN=C3N)[C@H](O)[C@@H]1OP(=O)([O-])[O-]
- cholesterol (MNXM726122; chebi:16113), C27H46O, charge 0, SMILES CC(C)CCC[C@@H](C)[C@H]1CC[C@H]2[C@@H]3CC=C4C[C@@H](O)CC[C@]4(C)[C@H]3CC[C@]12C
- CoA (MNXM727276; chebi:57287), C21H32N7O16P3S, charge -4, SMILES CC(C)(COP(=O)([O-])OP(=O)([O-])OC[C@H]1O[C@@H](N2C=NC3=C2N=CN=C3N)[C@H](O)[C@@H]1OP(=O)([O-])[O-])[C@@H](O)C(=O)NCCC(=O)NCCS
- cholesteryl (9Z-octadecenoate) (MNXM730830; chebi:46898), C45H78O2, charge 0, SMILES CCCCCCCC/C=C\CCCCCCCC(=O)O[C@H]1CC[C@@]2(C)C(=CC[C@H]3[C@@H]4CC[C@H]([C@H](C)CCCC(C)C)[C@@]4(C)CC[C@@H]32)C1
EC numbers: 2.3.1.26 (sterol O-acyltransferase)

The same reaction in each source database:
- BiGG r1167 (EC:2.3.1.26): Coenzyme A + Cholesterol-ester-ol = Chsterol c + Octadecenoyl-CoA (n-C18:1CoA)
- MetaCyc RXN-20221: oleoyl-CoA + cholesterol => cholesteryl oleate + coenzyme A
- Rhea 41436: cholesterol + (9Z)-octadecenoyl-CoA = cholesteryl (9Z-octadecenoate) + CoA
